MCM2 (minichromosome maintenance complex component 2)
Signalling relations curated in SPIKE. Organism: Homo sapiens.

Member of: MCM2-7 (complex); Mcm2-7 complex (complex); MCM (complex)
Upstream: MYCN activates (+) MCM2 by transcription regulation [Koppen 2007, PMID 17826980]
Upstream: CEP85 activates (+) MCM2 by phosphorylation [Vas 2001, PMID 11486016]
Upstream: CDC7 activates (+) MCM2 by phosphorylation [Tsuji 2006, PMID 16899510]
Upstream: ATM regulates (effect not stated) MCM2 by phosphorylation. The 2nd and 3rd references are bazsed on Xenopus laevis [Matsuoka 2007, PMID 17525332] [Trenz 2008, PMID 18309293] [Yoo 2004, PMID 15448142]
Upstream: ATR activates (+) MCM2 by phosphorylation. Stokes et al (Comb Lab)
The 2nd and 3rd references are bazsed on Xenopus laevis [Yoo 2004, PMID 15448142] [Trenz 2008, PMID 18309293] [Stokes 2007, PMID 18077418]
Interacts with: DLG3 (Y2H) [PMID 16169070]; ORC4 (IP) [PMID 16189514]; ORC5 (Y2H) [PMID 15232106, 17145710]; ORC1 (IP) [PMID 16189514]; ORC2 (IP) [PMID 16189514]; TBP (IP) [PMID 16713569]; ORC6 (Y2H) [PMID 15232106, 17145710]; MPP3 (IP) [PMID 16169070]; SLC25A2 [PMID 15232106]; H4C5 (IP) [PMID 19862764]; PLK1 (Y2H) [PMID 15654075, 17145710]; IKBKE (Y2H) [PMID 17145710, 17353931]; CDK6 (IP) [PMID 15232106, 16713569]; CCNB2 (Y2H) [PMID 15232106, 17145710]; CDK4 (IP) [PMID 15232106, 16189514]; ELL [PMID 19819239]; MCM6 (IP) [PMID 16189514]; MCM7 (IP) [PMID 15232106, 16189514]; MCM5 (IP) [PMID 15232106, 16189514]; MCM4 (Y2H) [PMID 17145710]; MCM3 (IP) [PMID 15232106, 16189514]; CDC6 (Y2H) [PMID 15232106, 17145710]; CDKN2A (Y2H) [PMID 15232106, 17145710]; DBP [PMID 15140983]; RPS4X (IP) [PMID 16169070]
Interacts with: MCM10 (IP) [PMID 15232106, 16189514]; RPA2 (IP) [PMID 16189514]; RPA3 (IP) [PMID 16189514]; MOB4 (IP) [PMID 16169070]; CCNA1 (Y2H) [PMID 17145710]; SNF8 (Y2H) [PMID 19819239]; PHC2 (IP) [PMID 16169070, 16713569]; SSRP1 (IP) [PMID 16902406]; DBF4 (IP) [PMID 16189514]; GNB5 (IP) [PMID 16169070]; KAT7 (IP) [PMID 16713569]